EC 1.1.1.346: 2,5-didehydrogluconate reductase (2-dehydro-L-gulonate-forming)

Reaction catalysed:
- 2-dehydro-L-idonate + NADP(+) = 2,5-didehydro-D-gluconate + NADPH + H(+)
Other names: 2,5-diketo-D-gluconate-reductase
Comments:
- The enzyme is involved in ketogluconate metabolism, and catalyzes the reaction in vivo in the reverse direction to that shown.
- It is used in the commercial microbial production of ascorbate. cf. EC 1.1.1.274.
Class: Oxidoreductases (EC 1.-.-.-) > Acting on the CH-OH group of donors (EC 1.1.-.-) > With NAD(+) or NADP(+) as acceptor (EC 1.1.1.-)
Rhea reactions: 2-dehydro-L-idonate + NADP(+) = 2,5-didehydro-D-gluconate + NADPH + H(+) (RHEA:35111)

Swiss-Prot proteins (3 in 2 organisms):
- Corynebacterium sp. (strain ATCC 31090): dkgA (P06632)
- Escherichia coli (strain K12): dkgA (Q46857), dkgB (P30863)
